Caption: Reaction pathway of deamination of monoamine neurotransmitters by monoamine oxidase.[20]
Paper: Design, Synthesis, Biological Evaluation, and In Silico Study of Tetrahydropyridines as Prospective Monoamine Oxidase Inhibitors. Obaid ur Rehman Khan, et al. ChemistryOpen. 2025 Oct;14(10). PMC12518037, F1
Pathway figure: Reaction pathway of deamination of monoamine neurotransmitters by monoamine oxidase
